serinol biosynthesis

Source: MetaCyc pathway diagram

Processes:
1. ala + DHAP <=> serinol phosphate + pyruvate
   catalysed by: serinol phosphate ransaminase; RtxA
2. H2O + serinol phosphate => serinol + phosphate
   catalysed by: serinol phosphate phosphatase

Identifier: PWY-6456
